Possible Homo sapiens genes, matched automatically to the figure's text: MYD88, MAVS, TRAF6, NLRX1

Caption: Regulation of NF-κB pathway by NLRX1. 1. In inactivated cells, NLRX1 interacts with TRAF6 and inhibits the NF-κB pathway. 2. In activated cells, NLRX1 dissociates from TRAF6 via polyubiquitination and binds to IKK complex to prevent NF-κB-mediated pro-inflammatory cytokine production. 3. Upon acute injury, activated MAVS, TBK1, IKK, IκB, and TRAF6 are recruited to the mitochondrion, where they interact with NLRX1, which blocks NF-κB activity.
Paper: Focusing on the Cell Type Specific Regulatory Actions of NLRX1. Tünde Fekete, et al. Int J Mol Sci. 2021 Feb;22(3):1316. PMC7865811, Figure 3
Pathway figure: NFKB pathway by NLRX1
